Automatic matches of the figure's words to Homo sapiens gene names (unchecked): OGT, TRIM28, CTD

Caption: O-GlcNAc dynamics play extensive roles in epigenetic regulation, development, and cancer. The Hexosamine Biosynthetic Pathway acts at the macronutrient level to produce UDP-GlcNAc. Nucleocytoplasmic OGT modifies transcription factors, chromatin remodeling proteins, RNA polymerase II, and splicing factors for extensive nutrient/stress-responsive epigenetic events. In development, stem cells use these programs to differentiate. Numerous cancers harness enhanced HBP flux to activate growth, survival, and metastatic programs through balancing differentiation and de-differentiation to cancer stem cells.
Paper: Tools, Tactics, and Objectives to Interrogate Cellular Roles of O-GlcNAc in Disease. Charlie Fehl, et al. Nat Chem Biol. ;18(1):8-17. PMC8712397, F5
Pathway figure: Tools, Tactics, and Objectives to Interrogate Cellular Roles of O-GlcNAc in Disease
